Type: synthetic organic

Targets:
1. PAR2 [F2RL1] (allosteric modulator, negative; pIC50 7.1; human; functionally selective; PMID 33247181)
2. PAR2 [F2RL1] (allosteric modulator, negative; pIC50 6.4; human; functionally selective; PMID 33247181)

Ligand: I-287